Reaction: an N-acyl-D-mannosamine 6-phosphate (MNXM733790) = an N-acyl-D-glucosamine 6-phosphate (MNXM737374)
Not balanced or not checked.
Compounds:
- an N-acyl-D-mannosamine 6-phosphate (MNXM733790; chebi:57666), C7H11NO9P*, charge -2, SMILES [*]C(=O)N[C@H](C=O)[C@@H](O)[C@H](O)[C@H](O)COP(=O)([O-])[O-]
- an N-acyl-D-glucosamine 6-phosphate (MNXM737374; chebi:57599), C7H11NO9P*, charge -2, SMILES [*]C(=O)N[C@@H]1[C@@H](O)[C@H](O)[C@@H](COP(=O)([O-])[O-])O[C@H]1O

The same reaction in each source database:
- Rhea: an N-acyl-D-glucosamine 6-phosphate = an N-acyl-D-mannosamine 6-phosphate

Names: N-acylglucosamine-6-phosphate 2-epimerase
EC numbers: 5.1.3.9 (N-acylglucosamine-6-phosphate 2-epimerase)
Source identifiers: Rhea 23932
MetaNetX MNXR166309
